Salb-GEM: Tyrosine metabolism
Organism: Streptomyces albus J1074
9 reactions and 9 genes.
The model file names no subsystems; reactions are grouped by the subsystem or pathway that their identifiers have in BiGG, VMH, KEGG or MetaCyc, so a group may be only a fragment of its pathway.

- 3-(4-Hydroxyphenyl)pyruvate + O2 → CO2 + Homogentisate in the cytoplasm. 4-Hydroxyphenylpyruvate:oxygen oxidoreductase (EC 1.13.11.27), encoded by XNR_1801. Included by getModelFromHomology
- Homogentisate + O2 → 4-Maleylacetoacetate + H+ in the cytoplasm. Homogentisate:oxygen 1,2-oxidoreductase (decyclizing) (EC 1.13.11.5), encoded by XNR_5112. Included by getModelFromHomology
- 4-Fumarylacetoacetate + H2O → Acetoacetate + Fumarate + H+ in the cytoplasm. fumarylacetoacetase (EC 3.7.1.2), encoded by XNR_3645. Included by getModelFromHomology
- 3-fumarylpyruvate + H2O → Fumarate + H+ + Pyruvate in the cytoplasm. 3-fumarylpyruvate hydrolase (EC 3.7.1.20), encoded by XNR_1266. Included by getModelFromHomology
- H2O + O2 + Tyramine ⇌ Hydrogen peroxide + Ammonium + 4-Hydroxyphenylacetaldehyde in the cytoplasm. Tyramine:oxygen oxidoreductase(deaminating)(flavin-containing) (EC 1.4.3.21, 1.4.3.4, 1.4.9.2), encoded by XNR_5488. Additional reactions based on new genes from KEGG
- H2O + O2 + L-Noradrenaline ⇌ Hydrogen peroxide + Ammonium + 3,4-Dihydroxymandelaldehyde in the cytoplasm. 4-[(1R)-2-Amino-1-hydroxyethyl]-1,2-benzenediol:oxygen oxidoreductase(deaminating)(flavin-containing) (EC 1.4.3.4), encoded by XNR_5488. Additional reactions based on new genes from KEGG
- NAD+ + 3,4-Dihydroxyphenylethyleneglycol ⇌ H+ + NADH + 3,4-Dihydroxymandelaldehyde in the cytoplasm. 3,4-dihydroxyphenylethyleneglycol:NAD+ oxidoreductase (EC 1.1.1.1), encoded by XNR_0705 or XNR_4234 or XNR_4395 or XNR_5704. Additional reactions based on new genes from KEGG
- H2O + O2 + Dopamine ⇌ Hydrogen peroxide + Ammonium + 3,4-Dihydroxyphenylacetaldehyde in the cytoplasm. 4-(2-Aminoethyl)-1,2-benzenediol:oxygen oxidoreductase(deaminating)(flavin-containing) (EC 1.4.3.21, 1.4.3.4, 1.4.9.2), encoded by XNR_5488. Additional reactions based on new genes from KEGG
- H2O + O2 + 3-Methoxytyramine ⇌ Hydrogen peroxide + Ammonium + 3-Methoxy-4-hydroxyphenylacetaldehyde in the cytoplasm. 3-Methoxytyramine:oxygen oxidoreductase (deaminating) (copper-containing) (EC 1.4.3.4), encoded by XNR_5488. Additional reactions based on new genes from KEGG